Reaction: CoA (MNXM727276) + Tropine ester (MNXM96036) = Acyl-CoA (MNXM729261) + tropine (MNXM733338)
Not balanced or not checked.
Compounds:
- CoA (MNXM727276; chebi:57287), C21H32N7O16P3S, charge -4, SMILES CC(C)(COP(=O)([O-])OP(=O)([O-])OC[C@H]1O[C@@H](N2C=NC3=C2N=CN=C3N)[C@H](O)[C@@H]1OP(=O)([O-])[O-])[C@@H](O)C(=O)NCCC(=O)NCCS
- Tropine ester (MNXM96036; seedM:cpd12020), C9H15NO2*, charge 1, SMILES [*]C(=O)OC1CC2CCC(C1)[NH+]2C
- Acyl-CoA (MNXM729261; seedM:cpd11611), C22H31N7O17P3S*, charge -4, SMILES [*]C(=O)SCCNC(=O)CCNC(=O)[C@H](O)C(C)(C)COP(=O)([O-])OP(=O)([O-])OC[C@H]1O[C@@H](N2C=NC3=C(N)N=CN=C32)[C@H](O)[C@@H]1OP(=O)([O-])[O-]
- tropine (MNXM733338; chebi:57554), C8H16NO, charge 1, SMILES C[NH+]1[C@@H]2CC[C@H]1C[C@@H](O)C2

The same reaction in each source database:
- ModelSEED: Tropine + Acyl-CoA = CoA + H+ + Tropine ester

Names: acyl-CoA:tropine O-acyltransferase; R08712; tropine acyltransferase
EC numbers: 2.3.1.185 (tropine acyltransferase)
Source identifiers: ModelSEED rxn14268
MetaNetX MNXR137898
